(S)-dihydroorotate:fumarate oxidoreductase
KEGG reaction R01867

## Equation
(S)-Dihydroorotate + Fumarate <=> Orotate + Succinate

## Compounds
- Succinate (C00042, C4H6O4)
- Fumarate (C00122, C4H4O4)
- Orotate (C00295, C5H4N2O4)
- (S)-Dihydroorotate (C00337, C5H6N2O4)

## Substrate-product pairs
- Succinate / Fumarate (RC00045)
- Orotate / (S)-Dihydroorotate (RC00051)

## Pathways
- Pyrimidine metabolism (map00240)
- Metabolic pathways (map01100)
- Biosynthesis of cofactors (map01240)

## Modules
- De novo pyrimidine biosynthesis, glutamine (+ PRPP) => UMP (M00051)

## Enzymes
- dihydroorotate dehydrogenase (fumarate) (EC 1.3.98.1)

## Orthologs
- dihydroorotate dehydrogenase (fumarate) (pyrD, K00226): budding yeast URA1

## Cross-references
- RHEA: 30062
